Pathway: glycogen degradation
Organism: Cronobacter sakazakii (strain ATCC BAA-894) (Enterobacter sakazakii)

Class: Glycan degradation

Member: Glycogen debranching enzyme, gene glgX (ESA_04310), UniProt A7MGF3, EC 3.2.1.196
  Hydrolysis of (1->6)-alpha-D-glucosidic linkages to branches with degrees of polymerization of three or four glucose residues in limit dextrin.
  Function: Removes maltotriose and maltotetraose chains that are attached by 1,6-alpha-linkage to the limit dextrin main chain, generating a debranched limit dextrin.
  Evidence for the pathway: by sequence model
